CRIPTO3 (teratocarcinoma-derived growth factor 3, pseudogene)
Signalling relations curated in SPIKE. Organism: Homo sapiens.

- Interacts with: BAG6 (Y2H) [PMID 16169070]; ANG (Y2H) [PMID 16169070]; COPS6 (Y2H) [PMID 16169070]